Target: UNC119
Organism: Homo sapiens
Identifier: Q13432
Protein name: Protein unc-119 homolog A

Regulation collected from pathway and interaction resources:
1. LCK (Tyrosine-protein kinase Lck) acts on UNC119 [HINT, HPRD, NetPath, PhosphoPoint, SPIKE, Wang; PMID 14757743, 30220567, 16189514]
2. FYN (Tyrosine-protein kinase Fyn) acts on UNC119 [HPRD, NetPath, PhosphoPoint, SPIKE, Wang; PMID 14757743, 16713569]
3. HCK (Tyrosine-protein kinase HCK) acts on UNC119 [HPRD, PhosphoPoint, SPIKE; PMID 12496276, 16189514]
4. BCR (Breakpoint cluster region protein) acts on UNC119 [HPRD, PhosphoPoint, SPIKE; PMID 16169070]
5. LYN (Tyrosine-protein kinase Lyn) acts on UNC119 [HPRD, NetPath, PhosphoPoint, SPIKE, Wang; PMID 12496276]
6. MAPK10 (Mitogen-activated protein kinase 10) acts on UNC119 [HPRD, PhosphoPoint, SPIKE; PMID 16169070]
7. Binding partners, no direction known: AAGAB [HPRD, SPIKE; PMID 16169070]; ALDH2 [HPRD, SPIKE; PMID 16169070]; ANXA3 [HPRD, SPIKE; PMID 16169070]; ARL15 [HPRD, HuRI, IntAct, SPIKE; PMID 16169070, 32296183]; ARL2 [HINT, HPRD, HuRI, InnateDB, IntAct, Lit-BM-17, SPIKE; PMID 12527357, 18588884, 25416956, 32296183, 27173435]; ARL3 [HINT, HPRD, HuRI, IntAct, Lit-BM-17, SPIKE; PMID 11303027, 18588884, 16169070, 32296183, 26186194, 27173435]; ARL4D [HPRD, SPIKE; PMID 16169070]; ASH2L [HPRD, SPIKE; PMID 16169070]; BRIX1 [HPRD, SPIKE; PMID 16169070]; BTBD2 [HPRD, SPIKE; PMID 16169070]; C16orf74 [HPRD, HuRI, IntAct, SPIKE; PMID 16189514, 25416956, 32296183, 17145710]; CBX8 [HPRD, SPIKE; PMID 16169070]; CCL18 [HPRD, InnateDB, SPIKE; PMID 16169070]; CD247 [HPRD, NetPath, SPIKE, Wang; PMID 14757743, 16189514]; CD3E [HPRD, NetPath, SPIKE, Wang; PMID 14757743]; CD4 [HPRD, NetPath, SPIKE, Wang; PMID 14757743, 16189514]; CDC42 [HPRD, SPIKE; PMID 16169070]; CDKN2C [HPRD, SPIKE; PMID 16169070]; CETN3 [HPRD, SPIKE; PMID 16169070]; CKMT2 [HPRD, SPIKE; PMID 16169070]; CKS2 [HPRD, SPIKE; PMID 16169070]; COX17 [HPRD, SPIKE; PMID 16169070]; CYB561D2 [HPRD, SPIKE; PMID 16169070]; EIF2S2 [HPRD, SPIKE; PMID 16169070]; ERH [HPRD, SPIKE; PMID 16169070]; FKBPL [HPRD, SPIKE; PMID 16169070]; FXYD6 [HPRD, SPIKE; PMID 16169070]; GIPC2 [HPRD, SPIKE; PMID 16169070]; GSTM4 [HPRD, SPIKE; PMID 16169070]; HLA-DQA1 [HPRD, SPIKE; PMID 16169070]
8. Binding partners, no direction known: HMGB1 [HPRD, SPIKE; PMID 16169070]; HSPB3 [HPRD, SPIKE; PMID 16169070]; HSPE1 [HPRD, SPIKE; PMID 16169070]; ID2 [HPRD, SPIKE; PMID 16169070]; IL5RA [HPRD, Lit-BM-17, NetPath, SPIKE, Wang; PMID 12496276]; ITSN1 [HPRD, SPIKE; PMID 16169070]; KDM1A [HPRD, SPIKE; PMID 16169070]; LAMA4 [HPRD, SPIKE; PMID 16169070]; LUC7L2 [HPRD, SPIKE; PMID 16169070]; MPHOSPH6 [HPRD, SPIKE; PMID 16169070]; MRPS12 [HPRD, SPIKE; PMID 16169070]; NPHP3 [HINT, IntAct, Lit-BM-17; PMID 27481943, 33961781, 22960633, 26186194, 27173435]; ORAI2 [HPRD, SPIKE; PMID 16169070]; PAFAH1B3 [HPRD, SPIKE; PMID 16169070]; PAPSS1 [HPRD, SPIKE; PMID 16169070]; PCDHA4 [HPRD, SPIKE; PMID 16169070]; PFN1 [HPRD, SPIKE; PMID 16169070]; PHF10 [HPRD, SPIKE; PMID 16169070]; PLPP2 [HPRD, SPIKE; PMID 16169070]; PPA1 [HPRD, SPIKE; PMID 16169070]; PSMD11 [HPRD, SPIKE; PMID 16169070]; PSMD2 [HPRD, SPIKE; PMID 16169070]; PTPRS [HPRD, SPIKE; PMID 16169070]; QTRT1 [HPRD, SPIKE; PMID 16169070]; RFC5 [HPRD, SPIKE; PMID 16169070]; RGL2 [HPRD, SPIKE; PMID 16169070]; RPA2 [HPRD, SPIKE; PMID 16169070]; RUFY3 [HPRD, SPIKE; PMID 16169070, 17145710]; S100A4 [HPRD, SPIKE; PMID 16169070]; S100A8 [HPRD, SPIKE; PMID 16169070]
9. Binding partners, no direction known: SAT1 [HPRD, SPIKE; PMID 16169070]; SEPHS1 [HPRD, SPIKE; PMID 16169070]; SERPINB9 [HPRD, SPIKE; PMID 16169070]; SMN1 [HPRD, Lit-BM-17, SPIKE; PMID 16169070, 21900206]; SULT1E1 [HPRD, SPIKE; PMID 16169070]; TK1 [HPRD, Lit-BM-17, SPIKE; PMID 16169070, 21900206]; TP53BP2 [HPRD, SPIKE; PMID 16169070, 16713569]; TP53I3 [HPRD, SPIKE; PMID 16169070]; TRDMT1 [HPRD, SPIKE; PMID 16169070]; UBE2B [HPRD, SPIKE; PMID 16169070]; UBE2I [HPRD, SPIKE; PMID 16169070, 16713569]; UBQLN4 [HPRD, SPIKE; PMID 16169070, 16713569]; UNC119 [HINT, NetPath; PMID 21642972, 27481943, 30220567, 37453421, 12496276, 14757743]; ZFP64 [HPRD, SPIKE; PMID 16169070]; ZNF24 [HPRD, SPIKE; PMID 16169070]

Intercellular roles and location: intracellular, receptor
NetPath pathways: Interleukin-5 (IL-5); T Cell Receptor (TCR)